Organism: Salmonella typhi

Sub-pathway: glycine from L-threonine
Step 1 of 2: L-threonine 3-dehydrogenase, gene tdh (STY4087), UniProt Q8Z2F4, EC 1.1.1.103
  L-threonine + NAD(+) = (2S)-2-amino-3-oxobutanoate + NADH + H(+) [RHEA:13161]
  Cofactors: Zn(2+)
  Location: Cytoplasm
  Evidence for the pathway: by sequence model

Pathway: L-threonine degradation via oxydo-reductase pathway (amino-acid degradation) in Salmonella typhi.
